Selected non-epigenetic effects of sulforaphane and I3C/DIM on prostate cancer cells
Phytochemicals from Cruciferous Vegetables, Epigenetics, and Prostate Cancer Prevention. Gregory W. Watson, et al. AAPS J. 2013 Oct;15(4):951-961. PMC3787240, Fig. 2

Selected non-epigenetic effects of sulforaphane and I3C/DIM on prostate cancer cells. Sulforaphane (SFN) and I3C/DIM inhibit the Akt signaling axis, a signaling pathway often hyperactive in prostate cancer. Inhibition of this pathway decreases pro-survival signaling by mTOR, Akt, and NFkB. Sulforaphane and I3C/DIM treatment also lead to changes in gene expression (blue arrow) that trigger growth arrest and apoptosis. The expression of proteins controlling the cell cycle (e.g., p21, p27, and CDK6) is altered to effect growth arrest, and apoptosis is finally induced through the mitochondrial pathway. Abbreviations: AR androgen receptor, CDK6 cyclin-dependant kinase 6, IAP inhibitors of apoptosis

Text mining of the figure suggests these Homo sapiens genes: PTEN, MTOR, SFN, BAX, CDK6, AR, BCL2
